Pathway figure: Landscape of the lipidome and transcriptome under heat stress in Arabidopsis thaliana
Paper: Landscape of the lipidome and transcriptome under heat stress in Arabidopsis thaliana. Yasuhiro Higashi, et al. Sci Rep. 2015;5:10533. PMC4444972, F2

Caption: The average changes in lipid species are shown by 10 boxes (2 rows and 5 columns), which contain 2 genotypes: Col-0 (upper row) and Nossen (lower row); and 5 environments: 1d30C, 1d34C, 1d38C, 1d38C + 1d22C, 1d38C + 2d22C (left-to-right). Heat map colours show the average log2 ratios of fold-changes in each stress condition to the normal 22 °C condition. Due to different induction levels, values of diacyl membrane lipids and TAG are shown by different scales. Samples depicted by boxes with no colour in the Nossen data were not detected. Lipid species belonging to the 10 clusters (Spearman’s correlation coefficients, see Supplementary Fig. S3 for details) are shown with the numbers in parentheses (e.g. “1”, “2”, “6”, “7”, and “10”). Individual experimental data can be found in Supplementary Table S1.
